Mitochondrial respiratory chain complex I
Organism: Homo sapiens
Complex Portal accession: CPX-577
Also called: Mitochondrial Complex I; NADH Coenzyme Q oxidoreductase; Complex I - NADH:Ubiquinone oxidoreductase; Coenzyme Q reductase; Complex 1 dehydrogenase; Complex I (electron transport chain); Complex I (mitochondrial electron transport); Complex I (NADH:Q1 oxidoreductase); Dihydronicotinamide adenine dinucleotide-coenzyme Q reductase; DPNH-coenzyme Q reductase; DPNH-ubiquinone reductase; Electron transfer complex I. Mitochondrial electron transport complex 1. Mitochondrial electron transport complex I; NADH coenzyme Q1 reductase; NADH-coenzyme Q oxidoreductase; NADH-coenzyme Q reductase; NADH-CoQ oxidoreductase; NADH-CoQ reductase; NADH-Q6 oxidoreductase; NADH-ubiquinone oxidoreductase; NADH-ubiquinone reductase; NADH-ubiquinone-1 reductase; NADH:ubiquinone oxidoreductase complex; Reduced nicotinamide adenine dinucleotide-coenzyme Q reductase; Type 1 dehydrogenase; Ubiquinone reductase; NADH:ubiquinone oxidoreductase

Catalyses the first step of electron transport by the oxidation of NADH, thus providing two electrons for the reduction of ubiquinone. Electron transfer is coupled with the translocation of protons across the membrane, generating a proton motive force. An additional protein, NDUFA4L2 (Q9NRX3), may also be part of the complex.

Properties: Consists of two arms that are perpendicular to each other, a hydrophobic arm embedded in the lipid membrane and a hydrophilic, hydrogenase-like peripheral arm protruding into the mitochondrial matrix. The peripheral arm of the L-shaped molecule contains flavin mononucleotide and eight or nine iron-sulfur clusters as redox prosthetic groups. Seven of the iron-sulfur clusters form a linear electron transfer chain between flavin and quinone.

Gene Ontology: mitochondrial inner membrane (GO:0005743); mitochondrial ATP synthesis coupled proton transport (GO:0042776); respiratory chain complex I (GO:0045271); NADH dehydrogenase (ubiquinone (GO:0008137); NADH binding (GO:0070404); quinone binding (GO:0048038); aerobic respiration (GO:0009060)

Components:
- FAD (CHEBI:16238)
- iron-sulfur cluster (CHEBI:30408)
- Fe2S2 iron-sulfur cluster (CHEBI:49601), 1 copy
- FMN(3-) (CHEBI:58210)
- Fe4S4 iron-sulfur cluster (CHEBI:64607), 4 copies
- NDUFS8 (NADH dehydrogenase [ubiquinone] iron-sulfur protein 8, mitochondrial, UniProt O00217)
- NDUFAB1 (Acyl carrier protein, mitochondrial, UniProt O14561)
- NDUFA1 (NADH dehydrogenase [ubiquinone] 1 alpha subcomplex subunit 1, UniProt O15239)
- NDUFS4 (NADH dehydrogenase [ubiquinone] iron-sulfur protein 4, mitochondrial, UniProt O43181)
- NDUFB5 (NADH dehydrogenase [ubiquinone] 1 beta subcomplex subunit 5, mitochondrial, UniProt O43674)
- NDUFB3 (NADH dehydrogenase [ubiquinone] 1 beta subcomplex subunit 3, UniProt O43676)
- NDUFC1 (NADH dehydrogenase [ubiquinone] 1 subunit C1, mitochondrial, UniProt O43677)
- NDUFA2 (NADH dehydrogenase [ubiquinone] 1 alpha subcomplex subunit 2, UniProt O43678)
- NDUFS5 (NADH dehydrogenase [ubiquinone] iron-sulfur protein 5, UniProt O43920)
- NDUFS7 (NADH dehydrogenase [ubiquinone] iron-sulfur protein 7, mitochondrial, UniProt O75251)
- NDUFS2 (NADH dehydrogenase [ubiquinone] iron-sulfur protein 2, mitochondrial, UniProt O75306)
- NDUFS6 (NADH dehydrogenase [ubiquinone] iron-sulfur protein 6, mitochondrial, UniProt O75380)
- NDUFB1 (NADH dehydrogenase [ubiquinone] 1 beta subcomplex subunit 1, UniProt O75438)
- NDUFS3 (NADH dehydrogenase [ubiquinone] iron-sulfur protein 3, mitochondrial, UniProt O75489)
- NDUFB6 (NADH dehydrogenase [ubiquinone] 1 beta subcomplex subunit 6, UniProt O95139)
- NDUFA3 (NADH dehydrogenase [ubiquinone] 1 alpha subcomplex subunit 3, UniProt O95167)
- NDUFB4 (NADH dehydrogenase [ubiquinone] 1 beta subcomplex subunit 4, UniProt O95168)
- NDUFB8 (NADH dehydrogenase [ubiquinone] 1 beta subcomplex subunit 8, mitochondrial, UniProt O95169)
- NDUFB2 (NADH dehydrogenase [ubiquinone] 1 beta subcomplex subunit 2, mitochondrial, UniProt O95178)
- NDUFA7 (NADH dehydrogenase [ubiquinone] 1 alpha subcomplex subunit 7, UniProt O95182)
- NDUFC2 (NADH dehydrogenase [ubiquinone] 1 subunit C2, UniProt O95298)
- NDUFA10 (NADH dehydrogenase [ubiquinone] 1 alpha subcomplex subunit 10, mitochondrial, UniProt O95299)
- NDUFB10 (NADH dehydrogenase [ubiquinone] 1 beta subcomplex subunit 10, UniProt O96000)
- ND1 (NADH-ubiquinone oxidoreductase chain 1, UniProt P03886)
- ND2 (NADH-ubiquinone oxidoreductase chain 2, UniProt P03891)
- ND3 (NADH-ubiquinone oxidoreductase chain 3, UniProt P03897)
- ND4L (NADH-ubiquinone oxidoreductase chain 4L, UniProt P03901)
- ND4 (NADH-ubiquinone oxidoreductase chain 4, UniProt P03905)
- ND5 (NADH-ubiquinone oxidoreductase chain 5, UniProt P03915)
- ND6 (NADH-ubiquinone oxidoreductase chain 6, UniProt P03923)
- NDUFB7 (NADH dehydrogenase [ubiquinone] 1 beta subcomplex subunit 7, UniProt P17568)
- NDUFV2 (NADH dehydrogenase [ubiquinone] flavoprotein 2, mitochondrial, UniProt P19404)
- NDUFS1 (NADH-ubiquinone oxidoreductase 75 kDa subunit, mitochondrial, UniProt P28331)
- NDUFV1 (NADH dehydrogenase [ubiquinone] flavoprotein 1, mitochondrial, UniProt P49821)
- NDUFA8 (NADH dehydrogenase [ubiquinone] 1 alpha subcomplex subunit 8, UniProt P51970)
- NDUFV3 (NADH dehydrogenase [ubiquinone] flavoprotein 3, mitochondrial, UniProt P56181)
- NDUFA6 (NADH dehydrogenase [ubiquinone] 1 alpha subcomplex subunit 6, UniProt P56556)
- NDUFA5 (NADH dehydrogenase [ubiquinone] 1 alpha subcomplex subunit 5, UniProt Q16718)
- NDUFA9 (NADH dehydrogenase [ubiquinone] 1 alpha subcomplex subunit 9, mitochondrial, UniProt Q16795)
- NDUFA11 (NADH dehydrogenase [ubiquinone] 1 alpha subcomplex subunit 11, UniProt Q86Y39)
- NDUFB11 (NADH dehydrogenase [ubiquinone] 1 beta subcomplex subunit 11, mitochondrial, UniProt Q9NX14)
- NDUFA13 (NADH dehydrogenase [ubiquinone] 1 alpha subcomplex subunit 13, UniProt Q9P0J0)
- NDUFA12 (NADH dehydrogenase [ubiquinone] 1 alpha subcomplex subunit 12, UniProt Q9UI09)
- NDUFB9 (NADH dehydrogenase [ubiquinone] 1 beta subcomplex subunit 9, UniProt Q9Y6M9)

Disease: Isolated complex I deficiency [MONDO:0100133]: The most common enzymatic defect of the oxidative phosphorylation disorders. It causes a wide range of clinical disorders, ranging from lethal neonatal disease to adult-onset neurodegenerative disorders. The majority of cases are caused by mutations in nuclear-encoded genes
EC: 7.1.1.2
Rhea reactions: RHEA:29091
Reactome: R-HSA-6799192
PDB structures: 5xtd, 5XTB
EMDB maps: EMD-6773, EMD-6771
ChEMBL targets: CHEMBL2363065
hu.MAP: huMAP3_01372.1, huMAP3_08132.1, huMAP3_07920.1, huMAP3_00149.1, huMAP3_01633.1, huMAP3_02378.1, huMAP3_07318.1
Evidence: biological system reconstruction evidence based on inference from background scientific knowledge used in manual assertion (ECO:0005547); wwpdb:5xtd
References: PMID 16828051, PMID 16756485, PMID 24344204, PMID 30030361